Polypeptide chain elongation in Mycolicibacterium vanbaalenii (strain DSM 7251 / JCM 13017 / BCRC 16820 / KCTC 9966 / NRRL B-24157 / PYR-1) (Mycobacterium vanbaalenii)

Class: Protein biosynthesis

Member: Elongation factor P, gene efp (Mvan_2651), UniProt A1T8F9
  Location: Cytoplasm
  Function: Involved in peptide bond synthesis. Stimulates efficient translation and peptide-bond synthesis on native or reconstituted 70S ribosomes in vitro. Probably functions indirectly by altering the affinity of the ribosome for aminoacyl-tRNA, thus increasing their reactivity as acceptors for peptidyl transferase.
  Evidence for the pathway: by sequence model
